Category: Ras/ERK signaling pathway
Organism: Homo sapiens
Source: CPAD, pathway

Members (4):
LOXL1, LOXL4, PTK2, RASAL1